Pathway: menaquinone biosynthesis
Organism: Pseudomonas putida (strain ATCC 47054 / DSM 6125 / CFBP 8728 / NCIMB 11950 / KT2440)

Class: Quinol/quinone metabolism

Sub-pathway: menaquinol from 1,4-dihydroxy-2-naphthoate
Step 2 of 2: Ubiquinone/menaquinone biosynthesis C-methyltransferase UbiE, gene ubiE (PP_5011), UniProt Q88D17, EC 2.1.1.163, 2.1.1.201
  a 2-demethylmenaquinol + S-adenosyl-L-methionine = a menaquinol + S-adenosyl-L-homocysteine + H(+) [RHEA:42640]
  a 2-methoxy-6-(all-trans-polyprenyl)benzene-1,4-diol + S-adenosyl-L-methionine = a 5-methoxy-2-methyl-3-(all-trans-polyprenyl)benzene-1,4-diol + S-adenosyl-L-homocysteine + H(+) [RHEA:28286]
  Evidence for the pathway: by sequence model
